# Scribble cell polarity complex, DLG4-LLGL1-SCRIB variant
Organism: Homo sapiens
Complex Portal accession: CPX-6189
Also called: Scribble/Lgl/Dlg polarity protein complex

Evolutionarily conserved complex that acts as a key regulator of cell polarity and cell shape. It plays a major role in establishment, regulation, and maintenance of apicobasal polarity in epithelial cells. It localizes to the basolateral membrane in epithelial cells and is required for proper localization of the other PDZ protein complexes involved in apicobasal polarity: CRUMBS (CPX-6166, CPX-6167 and CPX-6180) and PAR.

Properties: In humans they exist five DLG (DLG1-5) and two LGL (LLGL1-2) genes.

Gene Ontology: establishment or maintenance of epithelial cell apical/basal polarity (GO:0045197); adherens junction (GO:0005912)

Components:
- DLG4 (MAGUK scaffold protein DLG4, UniProt P78352)
- SCRIB (Protein scribble homolog, UniProt Q14160)
- LLGL1 (Lethal(2) giant larvae protein homolog 1, UniProt Q15334)

Evidence: biological system reconstruction evidence based on inference from background scientific knowledge used in manual assertion (ECO:0005547)
References: PMID 32411799, PMID 23397623, PMID 32697665